Target: 8-oxoguanine DNA glycosylase
Class: enzyme
Family: DNA glycosylases
Genes: human OGG1; mouse Ogg1; rat Ogg1

Ligands:
- TH5487 (inhibitor, binding; human; PMID 30442810)